Inhibition of discoidin domain receptors by imatinib prevented pancreatic fibrosis demonstrated in experimental chronic pancreatitis model
Inhibition of discoidin domain receptors by imatinib prevented pancreatic fibrosis demonstrated in experimental chronic pancreatitis model. Sapana Bansod, et al. Sci Rep. 2021;11:12894. PMC8213731, F8

Schematic diagram of the molecular mechanisms of discoidin domain receptors (DDR1/DDR2) in the activation of pancreatic stellate cells (PSCs) and progression of pancreatic fibrosis. During pancreatic injury, release of variety of inflammatory mediators and transforming growth factor (TGF)-β promotes the upregulation of expression of DDR1 and DDR2, which results in the activation of TGF-β1 downstream pathway and NF-κB signaling, consequently leading to excessive ECM deposition and pancreatic fibrosis. Moreover, IMT produced its protective effects by inhibiting DDR1/DDR2 signaling pathways in CP and associated fibrosis.

Text mining of the figure suggests these Homo sapiens genes: DDR1, DDR2, SMAD2, SMAD3, SMAD4
